Relations of Homo sapiens FBXO21 in Comparative Toxicogenomics Database, through Pathway Commons
This database curates links between chemicals and genes. Its gene-to-gene pairs are inferred by rule, often only because both genes are linked to the same chemical, so the cited papers may not show a direct effect.

FBXO21 is affected by CGP 52608 [PMID 28238834]; aflatoxin B1 [PMID 30157460]; benzo[a]pyrene [PMID 27901495]; benzo[a]pyrene diol epoxide I [PMID 19150397]; carbamazepine [PMID 25979313]; copper(II) sulfate [PMID 19549813]; cyclosporin A [PMID 25562108, 27989131]; diethylstilbestrol [PMID 36621641, 36653537]; ivermectin [PMID 32959892]; ketoconazole [PMID 36621641]; menadione [PMID 20044591]; valproic acid [PMID 17292431, 17963808, 23179753, 25979313, 29154799].
FBXO21 is in a complex with RORA.